Similar to C-terminal binding protein 1 (gene LOC515578, UniProt Q2HJ80, BMDBP02569)

Organism: Bos taurus
Type: enzyme
General function: Energy production and conversion

Associated metabolites
NADH